Curated chemical-gene interactions, Comparative Toxicogenomics Database
Organism: Rattus norvegicus

The compound results in decreased activity of protein:
- Cat, Glo1 (PMID 21378371)

Interactions in context:
- [AKR1B8 protein co-treated with NADP] affects the reduction of the compound (PMID 18845131)
- [Chloral Hydrate results in decreased activity of ALDH2 protein] which results in increased susceptibility to the compound (PMID 21376711)
- [Disulfiram results in decreased activity of ALDH2 protein] which results in increased susceptibility to the compound (PMID 21376711)
- CAT protein results in decreased susceptibility to the compound (PMID 21376711)

Compound: glycolaldehyde (MeSH C010972)
